staphylococcin C55 α, staphylococcin C55 β biosynthetic gene cluster from Staphylococcus aureus (MIBiG BGC0000555)

Organism: Staphylococcus aureus (NCBI taxon 1280)
Biosynthetic class: ribosomal, RiPP (RiPP type Lanthipeptide)
Locus: AP003088.1, positions 24101-35850
Annotation: completeness unknown, quality questionable.

Compounds
- staphylococcin C55 α: bioactivity: antibacterial
- staphylococcin C55 β

Genes, in cluster order
- BAB78437.1 (76 aa, + strand)
- BAB78438.1 (62 aa, + strand). predicted role: biosynthetic, additional; domains leader_eh, mature_ha
- BAB78439.1 (67 aa, + strand)
- BAB78440.1 (965 aa, + strand). predicted role: biosynthetic; domains DUF4135, LANC_like
- BAB78441.1 (720 aa, + strand). predicted role: transport; domains Peptidase_C39
- BAB78442.1 (917 aa, + strand). predicted role: biosynthetic; domains DUF4135, LANC_like
- BAB78443.1 (365 aa, + strand). predicted role: biosynthetic, additional; domain order PKS_ER
- BAB78444.1 (289 aa, + strand). predicted role: transport
- BAB78445.1 (241 aa, + strand)
- BAB78446.1 (57 aa, + strand)

References: PMID 10417203, doi:10.1128/aem.64.12.4803-4808.1998